A tailoring enzyme of natural product biosynthesis.

Organism: Streptomyces cattleya
Cluster: fluorometabolite (MIBiG BGC0000903)
Specialized purine nucleoside phosphorylase acting on 5′-fluoro-5′-deoxyadenosine; essential for generating fluorinated intermediates in organofluorine biosynthesis (FAc and 4-FT)

Reaction 1: other. Phosphate-dependent purine nucleoside phosphorylase that catalyzes the reversible phosphorolysis of 5′-fluoro-5′-deoxyadenosine (5′-FDA), yielding adenine and a fluorinated sugar phosphate. This reaction constitutes a key step in microbial organofluorine biosynthesis, channeling fluorinated intermediates toward fluoroacetate and 4-fluorothreonine production. Gene inactivation abolishes downstream fluorometabolite formation, supporting its essential role in pathway flux.
  Nc1ncnc2c1ncn2[C@@H]1O[C@H](CF)[C@@H](O)[C@H]1O => O=P(O)(O)OC1OC(CF)C(O)C1O (Phosphate-dependent phosphorolysis of 5′-fluoro-5′-deoxyadenosine, cleaving the N-glycosidic bond to yield adenine and a fluorinated ribose-1-phosphate (5-fluoro-5-deoxyribose-1-phosphate))
  reaction SMARTS: [#8:1]/[#6@@:2]1-[#6@@:4](-[#6@:7](-[#8:8]-[#6@:9]-1\[#7]1:[#6]:[#7]:[#6]2:[#6]:1:[#7]:[#6]:[#7]:[#6]:2-[#7])\[#6:6]-[F:5])/[#8:3]>>[#8:1]-[#6:2]1-[#6:4](-[#6:7](-[#8:8]-[#6:9]-1-[#8]-[#15](=[#8])(-[#8])-[#8])-[#6:6]-[F:5])-[#8:3]
  Rhea 19805, EC 2.4.2.1
  evidence: Inference from genomic data and chemical structure, In vitro assay, Knock-out studies; doi:10.1016/j.pep.2019.105508, doi:10.1016/j.bioorg.2012.06.002, doi:10.1016/j.bioorg.2007.04.001

References: doi:10.1016/j.pep.2019.105508, doi:10.1016/j.bioorg.2012.06.002, doi:10.1016/j.bioorg.2007.04.001

The enzyme is FlB, Purine nucleoside phosphorylase (MITE MITE0000460; uniprot F8JUK2, genpept CCB76862.1).